Organism: Homo sapiens

Receptors in cell-cell communication lists:
- GPRC6A (G protein-coupled receptor family C group 6 member A): listed by MEBOCOST, MetaLinksDB; metabolite receptor; metabolite activation; metabolite binding; score 800

Ligand: L-Alanine